Pathway figure: Pathophysiology of anthrax illustrated as a series of steps
Paper: Raxibacumab: potential role in the treatment of inhalational anthrax. Carlos E Kummerfeldt. Infect Drug Resist. 2014;7:101-109. PMC4011807, Figure 1
Text mining of the figure suggests these Homo sapiens genes: FURIN, LRP6, ANTXR1, ANTXR2

Caption: Pathophysiology of anthrax illustrated as a series of steps. 1) Bacillus anthracis spores germinate and release lethal factor and PA. Initially, PA is an 83 kDa monomer. 2) PA83 binds to the ANTXR1/2 transmembrane receptors in the host cell. 3) Furin, a cell surface proprotein convertase, cleaves PA83 into PA20 and PA63 fragments. The PA20 fragment is cleaved off while PA63 remains bound to the receptor. 4) Proteolytically processed PA63 monomers assemble into a heptameric or octameric PA prepore. The PA prepore can bind up to three or four lethal factor or monomers. 5) Prepore clusters are internalized with or without the LRP6 coreceptor via receptor-mediated endocytosis, resulting in endosome formation. 6) Acidification of endosome results in prepore transformation into a transmembrane delivery pore. 7) Release of lethal factor and edema factor inside the cell. 8) Lethal factor, a zinc metalloproteinase, inactivates MAPKK, resulting in impaired lymphocyte activation, B cell proliferation, as well as macrophage apoptosis via activation of the cytosolic inflammasome pathway. 9) A calcium-dependent and calmodulin-dependent adenylate cyclase increases intracellular cAMP, resulting in activation of cAMP response genes. Migration of infected macrophages to lymph nodes is stimulated, as well as inhibition of T cell activation, impaired phagocytosis, oxidative burst, and cytokine dysregulation. cAMP induces vasodilation, leading to edema.Abbreviations: LF, lethal factor; EF, edema factor; PA, protective antigen; LT, lethal toxin; ET, edema toxin; ANTXR1/2, low (ANTXR1, previously tumor endothelial marker) or high (ANTXR2, previously capillary morphogenesis protein) type 1 transmembrane receptors; LRP6, low-density lipoprotein receptor-related protein 6; MAPKK, mitogen-activated protein kinase kinases; CREB, cAMP response element binding protein; CRE, cAMP-response elements; cAMP, cyclic adenosine monophosphate.
